MNXR185312: dolichyl-phosphooligosaccharide-protein glycotransferase

Reaction: Archaeal-dolichyl-phosphooligosaccharide + L-asparagine residue = an archeal dolichol phosphate + Glycoprotein-Asn-oligosaccharides
Not balanced or not checked.
Compounds:
- Archaeal-dolichyl-phosphooligosaccharide (MNXM1091461; seedM:cpd37062), C55H93O4P*, charge -1, SMILES [*]OP(=O)([O-])OCCC(C)CC/C=C(/C)CC/C=C(/C)CC/C=C(/C)CC/C=C(/C)CC/C=C(/C)CC/C=C(/C)CC/C=C(/C)CC/C=C(\C)CC/C=C(\C)CCCC(C)C
- L-asparagine residue (MNXM7711; chebi:50347), C4H6N2O2*2, charge 0, SMILES [*]N[C@@H](CC(N)=O)C([*])=O
- an archeal dolichol phosphate (MNXM1106790; metacycM:Archeal-Dolichol-P), C55H93O4P, charge -2, SMILES C/C(=C/CC/C(C)=C\CC/C(C)=C\CC/C(C)=C\CCC(C)CCOP(=O)([O-])[O-])CC/C=C(/C)CC/C=C(/C)CC/C=C(/C)CC/C=C(\C)CC/C=C(\C)CCCC(C)C
- Glycoprotein-Asn-oligosaccharides (MNXM731914; seedM:cpd27187), C4H6N2O2*3, charge 1, SMILES [*]NC(=O)C[C@H]([NH2+][*])C([*])=O
EC numbers: 2.4.99.21 (dolichyl-phosphooligosaccharide-protein glycotransferase)

The same reaction in each source database:
- ModelSEED rxn43692: Protein-L-Asparagine + Archaeal-dolichyl-phosphooligosaccharide = H+ + Glycoprotein-Asn-oligosaccharides + CPD-18234
